A drug

## Properties
- Formula: C7H6ClN3O4S2
- Exact mass: 294.9488
- Mol weight: 295.73

## Efficacy
- Antihypertensive, Diuretic, Na+-Cl- symport inhibitor

## Diseases
- Hypertension

## Targets
- SLC12A3 (TSC)

## Class
- Cardiovascular agent
- DG03231  Antihypertensive
- DG01749  Thiazide diuretic
- DG01690  Sulfonamide diuretic
- DG01749  Thiazide diuretic

This drug is Chlorothiazide (JAN/USP/INN).
KEGG drug D00519
Also called: Diuril (TN)

## Classification
- Anatomical Therapeutic Chemical (ATC) classification > C CARDIOVASCULAR SYSTEM > C03 DIURETICS > C03A LOW-CEILING DIURETICS, THIAZIDES > C03AA Thiazides, plain > C03AA04 Chlorothiazide
- USP drug classification > Cardiovascular Agents > Diuretics, Thiazide > Chlorothiazide
- Drug groups > Cardiovascular agent > DG03231  Antihypertensive > DG01749  Thiazide diuretic > DG00268  Chlorothiazide
- Drug groups > Cardiovascular agent > DG01690  Sulfonamide diuretic > DG01749  Thiazide diuretic > DG00268  Chlorothiazide
- Drug classes > Cardiovascular agent > DG03231  Antihypertensive
- Target-based classification of drugs > Transporters > Solute carrier family > SLC12 > SLC12A3 (TSC)

## Comment
- Thiazides
- Same as: C07461
- ATC code: C03AA04
- Chemical structure group: DG00268
- Product (DG00268): D00519<US> D03471<US>

## Cross-references
- CAS: 58-94-6
- PubChem: 7847585
- ChEBI: 3640
- LigandBox: D00519
- J-GLOBAL: J2.807J
